TPRXL: pathway-derived functional interactions
Reactome functional interaction network. Organism: Homo sapiens.

- TPRXL is functionally linked, without direction, to [same complex, same reaction, shared input] DUX4, TPRX1, TPRX2.
- TPRXL is functionally linked, without direction, to [same complex, shared input] CREBBP, EP300.